MNXR121623: reaction in the MetaNetX namespace

Reaction: NADH (MNXM10) + 2-[2-(methylsulfanyl)ethyl]-3-oxobutanedioate (MNXM164100) + H(+) (MNXM1) = 3-(2-methylsulfanyl)ethylmalate (MNXM5502) + NAD(+) (MNXM8)
Mass and charge balanced.
Compounds:
- NADH (MNXM10; chebi:57945), C21H27N7O14P2, charge -2, SMILES NC(=O)C1=CN([C@@H]2O[C@H](COP(=O)([O-])OP(=O)([O-])OC[C@H]3O[C@@H](N4C=NC5=C4N=CN=C5N)[C@H](O)[C@@H]3O)[C@@H](O)[C@H]2O)C=CC1
- 2-[2-(methylsulfanyl)ethyl]-3-oxobutanedioate (MNXM164100; metacycM:CPD-19486), C7H8O5S, charge -2, SMILES CSCCC(C(=O)[O-])C(=O)C(=O)[O-]
- H(+) (MNXM1; mnx:PROTON), H, charge 1, SMILES [H+]
- 3-(2-methylsulfanyl)ethylmalate (MNXM5502; chebi:133497), C7H10O5S, charge -2, SMILES CSCCC(C(=O)[O-])C(O)C(=O)[O-]
- NAD(+) (MNXM8; chebi:57540), C21H26N7O14P2, charge -1, SMILES NC(=O)C1=CC=C[N+]([C@@H]2O[C@H](COP(=O)([O-])OP(=O)([O-])OC[C@H]3O[C@@H](N4C=NC5=C4N=CN=C5N)[C@H](O)[C@@H]3O)[C@@H](O)[C@H]2O)=C1
EC numbers: 1.1.1

The same reaction in each source database:
- MetaCyc RXN-2204: 3-[(2'-methylsulfanyl)ethyl]malate + NAD+ => 2-[2-(methylsulfanyl)ethyl]-3-oxobutanedioate + NADH + H+
- ModelSEED rxn43712: NAD + 3-(2'-Methylthio)ethylmalate = NADH + H+ + 2-[2-(methylsulfanyl)ethyl]-3-oxobutanedioate
